Type: small molecule
Organism: Homo sapiens

Targets:
1. [this small molecule] up-regulates the quantity of 2-deoxy-D-ribose 5-phosphate (small molecule) as its precursor. PMID 17804405

Regulator: 2-deoxy-alpha-D-ribose 1-phosphate
Identifier: CHEBI:11563